EC 5.3.1.8: mannose-6-phosphate isomerase (BRENDA) (part 2 of 4)
Reaction: D-mannose 6-phosphate = D-fructose 6-phosphate

Protein in Saccharomyces cerevisiae: studied in [Noltmann 1972, Gracy 1968, Rose 1973, Schray 1978, Wells 1993, Wells 1994, Proudfoot 1994b, Salvati 2001, Roux 2004, Pitkanen 2004, Foret 2009]; secretory mutant with a thermolabile phosphomannose isomerase [Payton 1991]
Natural substrates and products in Saccharomyces cerevisiae: D-Mannose 6-phosphate <=> D-Fructose 6-phosphate [Foret 2009]
Substrates and products in Saccharomyces cerevisiae: D-Mannose 6-phosphate -> D-Fructose 6-phosphate [Noltmann 1972, Gracy 1968, Wells 1993, Wells 1994, Payton 1991, Proudfoot 1994b, Roux 2004]; D-Mannose 6-phosphate -> D-Fructose 6-phosphate (highly specific for the beta anomer of mannose 6-phosphate, the alpha anomer has no activity as a substrate, and is, at best, a poor inhibitor) [Rose 1973]; D-Mannose 6-phosphate -> D-Fructose 6-phosphate (beta-D-fructose 6-phosphate serves as substrate in the reverse direction) [Schray 1978]; Molecular mechanics study of enzyme substrate and inhibitors, overview [Foret 2009]
Metals and ions in Saccharomyces cerevisiae: Co2+ (can reverse inhibition by EDTA) [Gracy 1968]; Fe2+ (can reverse inhibition by EDTA) [Gracy 1968]; Zinc (contains 1 gatom per mol of enzyme) [Gracy 1968]; Zn2+ (can reverse inhibition by EDTA) [Gracy 1968]; Zinc [Proudfoot 1994b]
Inhibitors (-) in Saccharomyces cerevisiae: 6-phosphogluconate (competitive) [Noltmann 1972]; erythrose 4-phosphate (competitive) [Noltmann 1972]; galactose 6-phosphate (competitive) [Noltmann 1972]; glucosamine 6-phosphate (competitive) [Noltmann 1972]; glucose 1-phosphate (competitive) [Noltmann 1972]; glucose 6-phosphate (competitive) [Noltmann 1972]; mannitol 1-phosphate (competitive) [Noltmann 1972]; phosphate (competitive) [Noltmann 1972]; ribose 5-phosphate (competitive) [Noltmann 1972]; sorbitol 6-phosphate (competitive) [Noltmann 1972]; 1,10-phenanthroline [Gracy 1968, Proudfoot 1994b]; 2,2'-dipyridyl [Gracy 1968]; 8-hydroxyquinoline [Gracy 1968]; cysteine [Gracy 1968]; dithiothreitol [Gracy 1968, Proudfoot 1994b]; EDTA [Gracy 1968, Proudfoot 1994b]; alpha-D-mannose 6-phosphate (poor) [Rose 1973]; Cd2+ (competitive, strongly pH dependent) [Wells 1993]; Hg2+ (competitive, relatively pH-independent. Zn2+ and Hg2+ can simultaneously bind in the mannose 6-phosphate binding pocket, with only a small mutual repulsion) [Wells 1993]; Zn2+ (competitive with mannose 6-phosphate, strongly pH-dependent. Zn2+ and Hg2+ can simultaneously bind in the mannose 6-phosphate binding pocket, with only a small mutual repulsion) [Wells 1993]; Hg2+ [Wells 1994]; arabinose 5-phosphate [Proudfoot 1994b]; erythrose 4-phosphate [Proudfoot 1994b]; no inhibition by N-acetyl-penicillamine [Salvati 2001]; S-nitroso-acetyl-penicillamine (dose- and time-dependent inactivation) [Salvati 2001]; 5-phospho-D-arabinonohydroxamic acid (50% inhibition at 0.000136 mM, inhibition of both type I and type II isozymes) [Roux 2004]; not inhibitory: 5-phospho-D-arabinonate [Roux 2004]; 5-deoxy-5-(dihydrogenophosphonomethyl)-D-arabinono-1,4-lactone [Foret 2009]; 5-deoxy-5-phosphonomethyl-D-arabinonate [Foret 2009]; 5-deoxy-5-phosphonomethyl-D-arabinonohydrazide [Foret 2009]; 5-deoxy-5-phosphonomethyl-D-arabinonohydroxamic acid [Foret 2009]; 6-deoxy-6-carboxymethyl-D-mannose [Foret 2009]; 6-deoxy-6-dicarboxymethyl-D-mannose [Foret 2009]; 6-deoxy-6-dimethylmalonate-D-mannopyranose [Foret 2009]; 6-deoxy-6-phosphonomethyl-D-mannose [Foret 2009]; benzyl 2,3,4-tri-O-benzyl-6-deoxy-6-dimethylmalonate-alpha-D-mannopyranoside [Foret 2009]; benzyl 2,3,4-tri-O-benzyl-6-O-trifluoromethanesulfonyl-alpha-D-mannose [Foret 2009]; benzyl 2,3,4-tri-O-benzyl-alpha-D-mannose [Foret 2009]; synthesis of a non-hydrolyzable D-mannose 6-phosphate surrogates as strong competitive inhibitors of the enzyme. Effective binding to the catalytic site occurs with retention of the Zn(II)-bound water molecule. Molecular mechanics study of enzyme substrate and inhibitors, overview [Foret 2009]
Ki in Saccharomyces cerevisiae: 0.000086 mM for 5-phospho-D-arabinonohydroxamic acid (pH 7.1, 25°C) [Roux 2004]; 0.0105 mM for 6-deoxy-6-dicarboxymethyl-D-mannose (pH 7.1, 25°C, recombinant enzyme) [Foret 2009]
IC50 in Saccharomyces cerevisiae: 0.0181 mM for 6-deoxy-6-dicarboxymethyl-D-mannose (pH 7.1, 25°C, recombinant enzyme) [Foret 2009]; 0.9 mM for 6-deoxy-6-carboxymethyl-D-mannose (pH 7.1, 25°C, recombinant enzyme) [Foret 2009]; 1.61 mM for 6-deoxy-6-phosphonomethyl-D-mannose (pH 7.1, 25°C, recombinant enzyme) [Foret 2009]; 2.2 mM for 5-deoxy-5-phosphonomethyl-D-arabinonohydroxamic acid (pH 7.1, 25°C, recombinant enzyme) [Foret 2009]
KM in Saccharomyces cerevisiae: 1.35 mM for mannose 6-phosphate [Noltmann 1972]; 0.65 mM for mannose 6-phosphate [Proudfoot 1994b]; 0.121 mM for D-mannose 6-phosphate (pH 7.1, 25°C) [Roux 2004]
kcat in Saccharomyces cerevisiae: 20 s-1 for D-mannose 6-phosphate (pH 7.1, 25°C) [Roux 2004]
Specific activity in Saccharomyces cerevisiae: 420 µmol/min/mg [Proudfoot 1994b]
Variants in Saccharomyces cerevisiae: thermolabile mutant enzyme [Payton 1991]; enzyme deleltion strain, cells are viable only if supplemented with extracellular mannose and glucose. Increase of extracellular mannose concentration results in significantly reduced growth rates without alterations in intracellular GDP-mannose levels and in increase of mannose 6-phosphate levels [Pitkanen 2004]
pH optimum in Saccharomyces cerevisiae: 7-7.2 [Noltmann 1972]; 6.5-8 [Proudfoot 1994b]; 7.1 (assay at) [Foret 2009]
Temperature optimum in Saccharomyces cerevisiae: 25 °C (assay at) [Foret 2009]
Thermal stability in Saccharomyces cerevisiae: 37 °C (6 min, wild-type enzyme stable, mutant enzyme loses about 90% of activity) [Payton 1991]
Names used in Saccharomyces cerevisiae: Phosphomannose isomerase [Foret 2009]

Protein in Bacillus subtilis: Q9AGZ4 (enzyme from Bacillus subtilis strain HB002; ATCC 23857) [Yeom 2009a]
Natural substrates and products in Bacillus subtilis: D-Mannose 6-phosphate <=> D-Fructose 6-phosphate [Yeom 2009a]
Substrates and products in Bacillus subtilis: D-allose <=> D-psicose [Yeom 2009a]; D-Lyxose <=> D-Xylulose [Yeom 2009a]; D-Mannose <=> D-Fructose [Yeom 2009a]; D-ribose <=> D-ribulose [Yeom 2009a]; D-talose <=> D-tagatose [Yeom 2009a]; L-allose <=> L-psicose [Yeom 2009a]; L-lyxose <=> L-xylulose [Yeom 2009a]; L-Mannose <=> L-Fructose [Yeom 2009a]; L-ribose <=> L-ribulose [Yeom 2009a]; L-ribulose <=> L-ribose (best substrate) [Yeom 2009a]; L-talose <=> L-tagatose [Yeom 2009a]; the enzyme is specific for aldose substrates possessing hydroxyl groups oriented in the same direction at the C-2 and C-3 positions, such as the D- and L-enantiomers of ribose, lyxose, talose, mannose, and allose, substrate specificity, overview [Yeom 2009a]
Metals and ions in Bacillus subtilis: Ba2+ (activates) [Yeom 2009a]; Ca2+ (activates) [Yeom 2009a]; Co2+ (activates, best metal ion, maximal activity at 0.5 mM) [Yeom 2009a]; Cu2+ (activates) [Yeom 2009a]; Mg2+ (activates) [Yeom 2009a]; Mn2+ (highly activating) [Yeom 2009a]; mannose-6-phosphate isomerases are metalloenzymes that require a divalent ion metal cofactor for activity and catalysis [Yeom 2009a]; Ni2+ (activates) [Yeom 2009a]; Zn2+ (activates) [Yeom 2009a]
Inhibitors (-) in Bacillus subtilis: EDTA (complete inactivation) [Yeom 2009a]
KM in Bacillus subtilis: 110 mM for D-ribose (pH 7.5, 40°C, recombinant enzyme) [Yeom 2009a]; 312 mM for L-allose (pH 7.5, 40°C, recombinant enzyme) [Yeom 2009a]; 433 mM for D-Lyxose (pH 7.5, 40°C, recombinant enzyme) [Yeom 2009a]; 469 mM for D-talose (pH 7.5, 40°C, recombinant enzyme) [Yeom 2009a]; 946 mM for D-mannose (pH 7.5, 40°C, recombinant enzyme) [Yeom 2009a]; 998 mM for L-ribose (pH 7.5, 40°C, recombinant enzyme) [Yeom 2009a]
kcat in Bacillus subtilis: 72 s-1 for D-ribose (pH 7.5, 40°C, recombinant enzyme) [Yeom 2009a]; 920 s-1 for L-allose (pH 7.5, 40°C, recombinant enzyme) [Yeom 2009a]; 3748 s-1 for D-mannose (pH 7.5, 40°C, recombinant enzyme) [Yeom 2009a]; 7089 s-1 for D-Lyxose (pH 7.5, 40°C, recombinant enzyme) [Yeom 2009a]; 17600 s-1 for L-ribose (pH 7.5, 40°C, recombinant enzyme) [Yeom 2009a]; 63970 s-1 for D-talose (pH 7.5, 40°C, recombinant enzyme) [Yeom 2009a]
kcat/KM in Bacillus subtilis: 0.6 mM-1 s-1 for D-ribose (pH 7.5, 40°C, recombinant enzyme) [Yeom 2009a]; 2.9 mM-1 s-1 for L-allose (pH 7.5, 40°C, recombinant enzyme) [Yeom 2009a]; 3.5 mM-1 s-1 for D-mannose (pH 7.5, 40°C, recombinant enzyme) [Yeom 2009a]; 6.8 mM-1 s-1 for D-talose (pH 7.5, 40°C, recombinant enzyme) [Yeom 2009a]; 16.4 mM-1 s-1 for D-Lyxose (pH 7.5, 40°C, recombinant enzyme) [Yeom 2009a]; 17.6 mM-1 s-1 for L-ribose (pH 7.5, 40°C, recombinant enzyme) [Yeom 2009a]
Specific activity in Bacillus subtilis: substrate specificity, overview [Yeom 2009a]; 0.0101 µmol/min/mg (recombinant enzyme) [Yeom 2009a]; 0.0165 µmol/min/mg (recombinant enzyme) [Yeom 2009a]; 0.0225 µmol/min/mg (recombinant enzyme) [Yeom 2009a]; 0.0659 µmol/min/mg (recombinant enzyme) [Yeom 2009a]; 0.0918 µmol/min/mg (recombinant enzyme) [Yeom 2009a]
Subunits in Bacillus subtilis: monomer (* 36500, recombinant enzyme, SDS-PAGE, 1 * 36444, sequence calculation) [Yeom 2009a]
Molecular weight in Bacillus subtilis: 36444 Da (* 36500, recombinant enzyme, SDS-PAGE, 1 * 36444, sequence calculation) [Yeom 2009a]; 36500 Da (* 36500, recombinant enzyme, SDS-PAGE, 1 * 36444, sequence calculation) [Yeom 2009a]; 36600 Da (gel filtration, recombinant enzyme) [Yeom 2009a]
pH optimum in Bacillus subtilis: 7.5 (recombinant enzyme) [Yeom 2009a]
pH range in Bacillus subtilis: 6.5-8.5 [Yeom 2009a]
Temperature optimum in Bacillus subtilis: 40 °C (recombinant enzyme) [Yeom 2009a]
Temperature range in Bacillus subtilis: 20-50 °C [Yeom 2009a]
Thermal stability in Bacillus subtilis: first-order kinetics for thermal inactivation [Yeom 2009a]; 25 °C (purified recombinant enzyme, half-life is 461 h) [Yeom 2009a]; 30 °C (purified recombinant enzyme, half-life is 325 h) [Yeom 2009a]; 35 °C (purified recombinant enzyme, half-life is 236 h) [Yeom 2009a]; 40 °C (purified recombinant enzyme, half-life is 111 h) [Yeom 2009a]; 45 °C (purified recombinant enzyme, half-life is 56 h) [Yeom 2009a]; 50 °C (purified recombinant enzyme, half-life is 10 h) [Yeom 2009a]
Cloning in Bacillus subtilis: expression in Escherichia coli strain ER2566 [Yeom 2009a]
Purification in Bacillus subtilis: recombinant enzyme 27fold from Escherichia coli strain ER2566 by affinity chromatography [Yeom 2009a]
Application in Bacillus subtilis: synthesis (mannose-6-phosphate isomerase from Bacillus subtilis is applied for the production of L-ribose by direct isomerization of L-ribulose) [Yeom 2009a]

Protein in Geobacillus thermodenitrificans: studied in [Yeom 2009b, Yeom 2009c, Kim 2014]; A4ITT1 [Lim 2012]
Natural substrates and products in Geobacillus thermodenitrificans: D-Mannose 6-phosphate <=> D-Fructose 6-phosphate [Yeom 2009b, Yeom 2009c]; D-Mannose 6-phosphate -> D-Fructose 6-phosphate [Lim 2012]
Substrates and products in Geobacillus thermodenitrificans: D-Lyxose -> D-Xylulose (38% conversion yield after 3 h) [Yeom 2009c]; L-ribose -> L-ribulose (29% conversion yield after 3 h) [Yeom 2009c]; enzyme substrate specificity with diverse monosaccharide aldoses and ketoses, overview [Yeom 2009c]
Metals and ions in Geobacillus thermodenitrificans: Co2+ [Yeom 2009b]; Ca2+ (activates) [Yeom 2009c]; Co2+ (activates, best activator metal ion) [Yeom 2009c]; Cu2+ (activates) [Yeom 2009c]; Fe2+ (activates) [Yeom 2009c]; Mg2+ (activates) [Yeom 2009c]; Mn2+ (activates) [Yeom 2009c]; the enzyme requires divalent cations for activity [Yeom 2009c]; Ni2+ (activates) [Yeom 2009c]; Zn2+ (activates poorly) [Yeom 2009c]; Co2+ (strong stimulation of activity) [Lim 2012]; Cu2+ (significantly stimulated by Cu2+) [Lim 2012]; Mn2+ (significantly stimulated by Mn2+) [Lim 2012]
Inhibitors (-) in Geobacillus thermodenitrificans: EDTA (strong inhibition) [Yeom 2009c]; EDTA [Lim 2012]
KM in Geobacillus thermodenitrificans: enzyme kinetics with D-lyxose and L-ribose, overview [Yeom 2009c]; 8-9 mM for D-mannose 6-phosphate (mutant enzyme N90A/L129F, at pH 7.0 and 70°C) [Lim 2012]; 100 mM for D-mannose 6-phosphate (mutant enzyme W17Q/N90A/L129F, at pH 7.0 and 70°C) [Lim 2012]; 149 mM for D-mannose 6-phosphate (wild type enzyme, at pH 7.0 and 70°C) [Lim 2012]; 243 mM for D-mannose 6-phosphate (mutant enzyme L129F, at pH 7.0 and 70°C) [Lim 2012]
kcat in Geobacillus thermodenitrificans: 23550 s-1 for D-mannose 6-phosphate (wild type enzyme, at pH 7.0 and 70°C) [Lim 2012]; 55120 s-1 for D-mannose 6-phosphate (mutant enzyme L129F, at pH 7.0 and 70°C) [Lim 2012]; 85720 s-1 for D-mannose 6-phosphate (mutant enzyme N90A/L129F, at pH 7.0 and 70°C) [Lim 2012]; 112100 s-1 for D-mannose 6-phosphate (mutant enzyme W17Q/N90A/L129F, at pH 7.0 and 70°C) [Lim 2012]
kcat/KM in Geobacillus thermodenitrificans: 158 mM-1 s-1 for D-mannose 6-phosphate (wild type enzyme, at pH 7.0 and 70°C) [Lim 2012]; 227 mM-1 s-1 for D-mannose 6-phosphate (mutant enzyme L129F, at pH 7.0 and 70°C) [Lim 2012]; 965 mM-1 s-1 for D-mannose 6-phosphate (mutant enzyme N90A/L129F, at pH 7.0 and 70°C) [Lim 2012]; 1120 mM-1 s-1 for D-mannose 6-phosphate (mutant enzyme W17Q/N90A/L129F, at pH 7.0 and 70°C) [Lim 2012]
Specific activity in Geobacillus thermodenitrificans: 890 µmol/min/mg (purified recombinant enzyme) [Yeom 2009c]
Variants in Geobacillus thermodenitrificans: L129F (the activity of the mutant is 204% of the activity of the wild type enzyme) [Lim 2012]; L129W (the activity of the mutant is 10% of the activity of the wild type enzyme) [Lim 2012]; L129Y (the activity of the mutant is 94% of the activity of the wild type enzyme) [Lim 2012]; N90A/L129F (the activity of the mutant is about 6fold higher than the activity of the wild type enzyme) [Lim 2012]; W17Q/N90A/L129F (the specific activity and catalytic efficiency for L-ribulose isomerization of this variant are 3.1 and 7.1fold higher, respectively, than those of the wild type enzyme at pH 7.0 and 70°C in the presence of 1mM Co2+) [Lim 2012]; W17Q/N90A/L129F (about 30% increase in specific activity) [Kim 2014]
Subunits in Geobacillus thermodenitrificans: monomer (1 * 36000, recombinant enzyme, SDS-PAGE, 1 * 36452, sequence calculation) [Yeom 2009c]
Molecular weight in Geobacillus thermodenitrificans: 36000 Da (gel filtration, recombinant enzyme) [Yeom 2009c]; 36452 Da (1 * 36000, recombinant enzyme, SDS-PAGE, 1 * 36452, sequence calculation) [Yeom 2009c]
pH optimum in Geobacillus thermodenitrificans: 7 (assay at) [Yeom 2009b]; 7 [Yeom 2009c]
pH range in Geobacillus thermodenitrificans: 6.5-8.5 [Yeom 2009c]
Temperature optimum in Geobacillus thermodenitrificans: 70 °C (assay at) [Yeom 2009b]; 70 °C [Yeom 2009c]
Temperature range in Geobacillus thermodenitrificans: 60-80 °C [Yeom 2009c]
Thermal stability in Geobacillus thermodenitrificans: thermal inactivation of GTMpi follows first-order kinetics [Yeom 2009c]; 60 °C (enzyme half-life is 388 h) [Yeom 2009c]; 65 °C (enzyme half-life is 73 h) [Yeom 2009c]; 70 °C (enzyme half-life is 27 h) [Yeom 2009c]
Cloning in Geobacillus thermodenitrificans: expression in Escherichia coli strain ER2566, coexpression with L-arabinose isomerase [Yeom 2009b]; expression in Escherichia coli strain ER2566 [Yeom 2009c]; expressed in Escherichia coli ER2566 cells [Lim 2012]
Purification in Geobacillus thermodenitrificans: recombinant enzyme 8.7fold from Escherichia coli strain ER2566 [Yeom 2009c]
Application in Geobacillus thermodenitrificans: synthesis (L-ribose production of the enzyme in a coupled assay system with L-arabinose isomerase, EC 5.3.1.4, in recombinant Escherichia coli ER2566, AI/MPI ratio, 1:2.5, method optimization. L-Ribose is a potential starting material for the synthesis of many L-nucleoside-based pharmaceutical compounds) [Yeom 2009b]; synthesis (production of ribose by immobilized recombinant Escherichia coli cells expressing the L-arabinose isomerase gene and mannose-6-phosphate isomerase mutant W17Q/N90A/L129F. The immobilized cells produce 99 g/l L-ribose from 300 g/l L-arabinose in 3 h at pH 7.5 and 60°C in the presence of 1 mM Co2+, with a conversion yield of 33% (w/w) and a productivity of 33 g/l/h) [Kim 2014]
Names used in Geobacillus thermodenitrificans: MPI [Yeom 2009b]; GTMpi [Yeom 2009c]

Protein in Pseudomonas aeruginosa: studied in [Noltmann 1972, Gill 1986, Sa-Correia 1987, Roux 2004]; bifunctional enzyme: phosphomannose isomerase-guanosine 5'-diphospho-D-mannose pyrophosphorylase [May 1994, Shinabarger 1991]; bifunctional enzyme with phosphomannose isomerase and guanosine diphosphate-D-mannose diphosphorylase activities [Lee 2008]
Natural substrates and products in Pseudomonas aeruginosa: adaptive enzyme [Noltmann 1972]
Substrates and products in Pseudomonas aeruginosa: D-Mannose 6-phosphate -> D-Fructose 6-phosphate [Noltmann 1972, Gill 1986, May 1994, Shinabarger 1991, Sa-Correia 1987, Roux 2004]; D-Mannose 6-phosphate <=> D-Fructose 6-phosphate [Lee 2008]
Metals and ions in Pseudomonas aeruginosa: Ca2+ (activates) [Shinabarger 1991]; Co2+ (best activator) [Shinabarger 1991]; Mg2+ (activates) [Shinabarger 1991]; Mn2+ (activates) [Shinabarger 1991]; activated by bivalent cations in the order: Co2+, Ni2+, Mn2+, Mg2+, Ca2+, Zn2+ [Shinabarger 1991]; Ni2+ (activates) [Shinabarger 1991]; Zinc (weak activation) [Shinabarger 1991]; Co2+ (required for phosphomannose isomerase activity) [Lee 2008]
Activators (+) in Pseudomonas aeruginosa: diphosphate (0.5 mM, 120% of initial activity) [Lee 2008]
Inhibitors (-) in Pseudomonas aeruginosa: dithiothreitol [Shinabarger 1991]; 5-phospho-D-arabinonohydroxamic acid (50% inhibition at 0.000169 mM, inhibition of both type I and type II isozymes) [Roux 2004]; not inhibitory: 5-phospho-D-arabinonate [Roux 2004]; 2,3-Butanedione (inactivation) [Lee 2008]; ADP-glucose (0.5 mM, 77.8% of initial activity) [Lee 2008]; D-mannose 1-phosphate (0.5 mM, 81.9% of initial activity) [Lee 2008]; GDP-mannose (0.5 mM, 46.7% of initial activity) [Lee 2008]
Ki in Pseudomonas aeruginosa: 0.000137 mM for 5-phospho-D-arabinonohydroxamic acid (pH 7.1, 25°C) [Roux 2004]
KM in Pseudomonas aeruginosa: 3.03 mM for mannose 6-phosphate (bifunctional enzyme: phosphomannose isomerase-guanosine 5'-diphospho-D-mannose pyrophosphorylase) [Shinabarger 1991]; 2.5 mM for D-mannose 6-phosphate (pH 7.1, 25°C) [Roux 2004]; 1.18 mM for D-mannose 6-phosphate (wild-type, pH 7.0, 25°C) [Lee 2008]; 9.04 mM for D-mannose 6-phosphate (mutant E410A, pH 7.0, 25°C) [Lee 2008]; 12.28 mM for D-mannose 6-phosphate (mutant R479A, pH 7.0, 25°C) [Lee 2008]; 12.36 mM for D-mannose 6-phosphate (mutant E458A, pH 7.0, 25°C) [Lee 2008]; 12.9 mM for D-mannose 6-phosphate (mutant N433A, pH 7.0, 25°C) [Lee 2008]; 15.9 mM for D-mannose 6-phosphate (mutant R373A, pH 7.0, 25°C) [Lee 2008]; 16.26 mM for D-mannose 6-phosphate (mutant H411A, pH 7.0, 25°C) [Lee 2008]; 23.12 mM for D-mannose 6-phosphate (mutant R472A, pH 7.0, 25°C) [Lee 2008]
kcat in Pseudomonas aeruginosa: 0.076 s-1 for D-mannose 6-phosphate (pH 7.1, 25°C) [Roux 2004]; 0.25 s-1 for D-mannose 6-phosphate (mutant R472A, pH 7.0, 25°C) [Lee 2008]; 0.54 s-1 for D-mannose 6-phosphate (mutant R479A, pH 7.0, 25°C) [Lee 2008]; 0.75 s-1 for D-mannose 6-phosphate (mutant R373A, pH 7.0, 25°C) [Lee 2008]; 1.38 s-1 for D-mannose 6-phosphate (wild-type, pH 7.0, 25°C) [Lee 2008]; 2.63 s-1 for D-mannose 6-phosphate (mutant E410A, pH 7.0, 25°C) [Lee 2008]; 3.25 s-1 for D-mannose 6-phosphate (mutant E458A, pH 7.0, 25°C) [Lee 2008]; 3.5 s-1 for D-mannose 6-phosphate (mutant N433A, pH 7.0, 25°C) [Lee 2008]; 4.41 s-1 for D-mannose 6-phosphate (mutant H411A, pH 7.0, 25°C) [Lee 2008]
Variants in Pseudomonas aeruginosa: point mutation at nucleotide 961 greatly decreases enzyme activity [Shinabarger 1991]; E410A (about 25% of wild-type catalytic efficiency) [Lee 2008]; E458A (about 25% of wild-type catalytic efficiency) [Lee 2008]; H411A (about 25% of wild-type catalytic efficiency) [Lee 2008]; N433A (about 25% of wild-type catalytic efficiency) [Lee 2008]; R373A (about 4% of wild-type catalytic efficiency) [Lee 2008]; R408A (complete loss of phosphomannose isomerase activity without affecting guanosine diphosphate-D-mannose diphosphorylase activity) [Lee 2008]; R408K (complete loss of phosphomannose isomerase activity without affecting guanosine diphosphate-D-mannose diphosphorylase activity) [Lee 2008]; R472A (about 1% of wild-type catalytic efficiency) [Lee 2008]; R479A (about 3% of wild-type catalytic efficiency) [Lee 2008]
Subunits in Pseudomonas aeruginosa: x * 56000, SDS-PAGE [Gill 1986]; bifunctional enzyme: phosphomannose isomerase-guanosine 5'-diphospho-D-mannose pyrophosphorylase is composed of two independent enzymatic domains. The carboxyl terminus is critical for mannose-6-phosphate isomerase [May 1994]; monomer (1 * 56000, bifunctional enzyme: phosphomannose isomerase-guanosine 5'-diphospho-D-mannose pyrophosphorylase, SDS-PAGE) [Shinabarger 1991]
Molecular weight in Pseudomonas aeruginosa: 56000 Da (x * 56000, SDS-PAGE) [Gill 1986]; 54000 Da (bifunctional enzyme: phosphomannose isomerase-guanosine 5'-diphospho-D-mannose pyrophosphorylase, gel filtration) [Shinabarger 1991]; 56000 Da (1 * 56000, bifunctional enzyme: phosphomannose isomerase-guanosine 5-diphospho-D-mannose pyrophosphorylase, SDS-PAGE) [Shinabarger 1991]
Cloning in Pseudomonas aeruginosa: overexpressed under the control of the tac promoter in the broad-host-range controlled-expression vector pMMB22, expression in Escherichia coli [Gill 1986]; overexpression in both mucoid and nonmucoid strains of Pseudomonas aeruginosa [Sa-Correia 1987]
Names used in Pseudomonas aeruginosa: PslB [Lee 2008]

Protein in Candida albicans: studied in [Wells 1994, Wells 1995, Tolley 1994, Cleasby 1996, Proudfoot 1994b]; wild-type and selenomethionine-labelled enzyme expressed in Escherichia coli [Bernard 1995]; PMI1 (P34948) [Ahmad 2018]
Natural substrates and products in Candida albicans: enzyme is involved in biosynthesis of mannan components of the cell walls [Wells 1995, Tolley 1994]; reversible isomerization of mannose 6-phosphate and fructose 6-phosphate is the initial commited step in the synthesis of the mannosylated glycoproteins, which are essential in biosynthesis of functional fungal cell wall. Absence of mannose-6-phosphate isomerase causes cell lysis [Cleasby 1996]
Substrates and products in Candida albicans: D-Mannose 6-phosphate -> D-Fructose 6-phosphate [Wells 1994, Wells 1995, Tolley 1994, Cleasby 1996, Bernard 1995, Proudfoot 1994b]; D-Mannose 6-phosphate <=> D-Fructose 6-phosphate [Ahmad 2018]
Metals and ions in Candida albicans: Zinc (enzyme contains an essential zinc atom. Four of the five ligands come from the protein, one of these ligands is unique in that it is a glutamine) [Cleasby 1996]; Zinc (recombinant enzyme expressed in E. coli contains slightly less than 1 mol of zinc per mol of proteins) [Proudfoot 1994b]; Zn2+ (The Zn binding mode of the 5-phospho-D-arabinonhydrazide inhibitor mimics the bidentate Zn coordination of substrate and high energy intermediate) [Ahmad 2018]
Inhibitors (-) in Candida albicans: Hg2+ (partial noncompetitive inhibition with mannose 6-phosphate as substrate. In addition to the inhibition at rapid equilibrium, inactivation occurs in a two-step process, proceeding via an intermediate complex. The rate of the irreversible inactivation can be slowed by the addition of the substrate mannose 6-phosphate) [Wells 1994]; Ag+ (irreversible inhibition in a two-step process, mannose 6-phosphate protects against inactivation. Mutant enzyme Cys150Ala shows 1000fold less sensitivity than the wild-type enzyme) [Wells 1995]; Silver sulfadiazine (wild-type enzyme is inhibited, mutant enzyme Cys150Ala is not inhibited) [Wells 1995]; Cd2+ [Bernard 1995]; Hg2+ (recombinant wild-type enzyme and selenomethionine-labelled enzyme) [Bernard 1995]; Zn2+ [Bernard 1995]; 1,10-phenanthroline [Proudfoot 1994b]; arabinose 5-phosphate [Proudfoot 1994b]; dithiothreitol [Proudfoot 1994b]; EDTA [Proudfoot 1994b]; erythrose 4-phosphate [Proudfoot 1994b]; 5-phospho-D-arabinonhydrazide [Ahmad 2018]
Ki in Candida albicans: 0.0017 mM for 5-phospho-D-arabinonhydrazide (pH not specified in the publication, temperature not specified in the publication) [Ahmad 2018]
KM in Candida albicans: 0.2 mM for mannose 6-phosphate (Hepes buffer) [Bernard 1995]; 0.8 mM for mannose 6-phosphate (selenomethionine-labelled enzyme, Hepes buffer) [Bernard 1995]; 1 mM for mannose 6-phosphate (Tris/HCl buffer) [Bernard 1995]; 4 mM for mannose 6-phosphate (selenomethionine-labelled enzyme, Tris/HCl buffer) [Bernard 1995]; 1.24 mM for mannose 6-phosphate [Proudfoot 1994b]; 0.13 mM for D-mannose 6-phosphate (pH not specified in the publication, temperature not specified in the publication) [Ahmad 2018]
kcat in Candida albicans: 121 s-1 for mannose 6-phosphate (selenomethionine-labelled enzyme) [Bernard 1995]; 162 s-1 for mannose 6-phosphate (wild-type enzyme) [Bernard 1995]
Specific activity in Candida albicans: 380 µmol/min/mg [Proudfoot 1994b]
Variants in Candida albicans: C150A (mutant Cys150Ala shows similar Km-values and maximal velocity as compared to the wild-type enzyme. The mutant enzyme shows no inhibition by silver sulfadiazine, and is 1000fold less sensitive to Hg2+ inhibition) [Wells 1995]
Molecular weight in Candida albicans: 48740 Da (wild-type recombinant enzyme, electrospray mass spectroscopy) [Bernard 1995]; 49060 Da (selenomethionine-labelled enzyme expressed in E. coli, electrospray mass spectroscopy) [Bernard 1995]
pH optimum in Candida albicans: 6.5-8 [Proudfoot 1994b]
Crystal structure in Candida albicans: structure complexed with inhibitor 5-phospho-D-arabinonhydrazide at 1.85 A resolution. Glu294 is the catalytic base that transfers a proton between the C1 and C2 carbon atoms of the substrate. The inhibitor shows bidentate coordination [Ahmad 2018]
Cloning in Candida albicans: wild-type and selenomethionine-labelled enzyme expressed in Escherichia coli [Bernard 1995]
Purification in Candida albicans: normal and selenomethionine-labelled enzyme expressed in Escherichia coli [Bernard 1995]
Application in Candida albicans: pharmacology (absence of mannose-6-phosphate isomerase causes cell lysis and thus the enzyme is a potential target for inhibition and may be a route to antifungal drugs) [Cleasby 1996, Bernard 1995]
Names used in Candida albicans: Pmi1 [Ahmad 2018]

References:
[Noltmann 1972] Noltmann, E.A. Aldose-ketose isomerases (1972), The Enzymes, 3rd Ed. (Boyer, P. D. , ed. ), 6, 271-354.
[Gracy 1968] Gracy, R.W.; Noltmann, E.A. Studies on phosphomannose isomerase. II. Characterization as a zinc metalloenzyme (1968), J. Biol. Chem., 243, 4109-4116.
[Rose 1973] Rose, I.A.; O'Connell, E.L.; Schray, K.J. Mannose 6-phosphate: anomeric form used by phosphomannose isomerase and its 1-epimerization by phosphoglucose isomerase (1973), J. Biol. Chem., 248, 2232-2234.
[Schray 1978] Schray, K.J.; Waud, J.M.; Howell, E.E. Phosphomannose isomerase. Isomerization of the predicted beta-D-fructose 6-phosphate (1978), Arch. Biochem. Biophys., 189, 106-108.
[Gill 1986] Gill, J.F.; Deretic, V.; Chakrabarty, A.M. Overproduction and assay of Pseudomonas aeruginosa phosphomannose isomerase (1986), J. Bacteriol., 167, 611-615.
[Wells 1993] Wells, T.N.C.; Coulin, F.; Payton, M.A.; Proudfoot, A.E.I. Phosphomannose isomerase from Saccharomyces cerevisiae contains two inhibitory metal ion binding sites (1993), Biochemistry, 32, 1294-1301.
[Wells 1994] Wells, T.N.C.; Payton, M.A.; Proudfoot, A.E.I. Inhibition of phosphomannose isomerase by mercury ions (1994), Biochemistry, 33, 7641-7646.
[Wells 1995] Wells, T.N.C.; Scully, P.; Paravicini, G.; Proudfoot, A.E.I.; Payton, M.A. Mechanism of irreversible inactivation of phosphomannose isomerase by silver ions and flamazine (1995), Biochemistry, 34, 7896-7903.
[Payton 1991] Payton, M.A.; Rheinnecker, M.; Klig, L.S.; DeTiani, M.; Bowden, E. A novel Saccharomyces cerevisiae secretory mutant possesses a thermolabile phosphomannose isomerase (1991), J. Bacteriol., 173, 2006-2010.
[Tolley 1994] Tolley, S.; Davies, G.; Hubbard, R.E.; Smith, D.J.; Proudfoot, A.E.I.; Payton, M.A.; Cleasby, A.; Wonacott, A.; Wells, T.N.C. Crystallization and preliminary X-ray analysis of Candida albicans phosphomannose isomerase (1994), J. Mol. Biol., 237, 349-350.
[Cleasby 1996] Cleasby, A.; Wonacott, A.; Skarzynski, T.; Hubbard, R.E.; Davies, G.J.; Proudfoot, A.E.I.; Bernard, A.R.; Payton, M.A.; Wells, T.N.C. The X-ray crystal structure of phosphomannose isomerase from Candida albicans at 1.7 A resolution (1996), Nat. Struct. Biol., 3, 470-479.
[May 1994] May, T.B.; Shinabarger, D.; Boyd, A.; Chakrabarty, A.M. Identification of amino acid residues involved in the activity of phosphomannose isomerase-guanosine 5'-diphospho-D-mannose pyrophosphorylase. A bifunctional enzyme in the alginate biosynthetic pathway of Pseudomonas aeruginosa (1994), J. Biol. Chem., 269, 4872-4877.
[Shinabarger 1991] Shinabarger, D.; Berry, A.; May, T.B.; Rothmel, R.; Fialho, A.; Chakrabarty, A.M. Purification and characterization of phosphomannose isomerase-guanosine diphospho-D-mannose pyrophosphorylase. A bifunctional enzyme in the alginate biosynthetic pathway of Pseudomonas aeruginosa (1991), J. Biol. Chem., 266, 2080-2088.
[Bernard 1995] Bernard, A.R.; Wells, T.N.C.; Cleasby, A.; Borlat, F.; Payton, M.A.; Proufoot, A.E.I. Selenomethionine labelling phosphomannose isomerase changes its kinetic properties (1995), Eur. J. Biochem., 230, 111-118.
[Proudfoot 1994b] Proudfoot, A.E.I.; Payton, M.A.; Wells, N.C. Purification and characterization of fungal and mammalian phosphomannose isomerases (1994), J. Protein Chem., 13, 619-627.
[Sa-Correia 1987] Sa-Correia, I.; Darzins, A.; Wang, S.K.; Berry, A.; Chakrabarty, A.M. Alginate biosynthetic enzymes in mucoid and nonmucoid Pseudomonas aeruginosa: overproduction of phosphomannose isomerase, phosphomannomutase, and GDP-mannose pyrophosphorylase by overexpression of the phosphomannose isomerase (pmi) gene (1987), J. Bacteriol., 169, 3224-3231.
[Salvati 2001] Salvati, L.; Mattu, M.; Tiberi, F.; Polticelli, F.; Ascenzi, P. Inhibition of Saccharomyces cerevisiae phosphomannose isomerase by the NO-donor S-nitroso-acetyl-penicillamine (2001), J. Enzyme Inhib., 16, 287-292.
[Roux 2004] Roux, C.; Lee, J.H.; Jeffery, C.J.; Salmon, L. Inhibition of type I and type II phosphomannose isomerases by the reaction intermediate analogue 5-phospho-D-arabinonohydroxamic acid supports a catalytic role for the metal cofactor (2004), Biochemistry, 43, 2926-2934.
[Pitkanen 2004] Pitkanen, J.P.; Torma, A.; Alff, S.; Huopaniemi, L.; Mattila, P.; Renkonen, R. Excess mannose limits the growth of phosphomannose isomerase PMI40 deletion strain of Saccharomyces cerevisiae (2004), J. Biol. Chem., 279, 55737-55743.
[Lee 2008] Lee, H.J.; Chang, H.Y.; Venkatesan, N.; Peng, H.L. Identification of amino acid residues important for the phosphomannose isomerase activity of PslB in Pseudomonas aeruginosa PAO1 (2008), FEBS Lett., 582, 3479-3483.
[Yeom 2009a] Yeom, S.J.; Ji, J.H.; Kim, N.H.; Park, C.S.; Oh, D.K. Substrate specificity of a mannose-6-phosphate isomerase from Bacillus subtilis and its application in the production of L-ribose (2009), Appl. Environ. Microbiol., 75, 4705-4710.
[Yeom 2009b] Yeom, S.J.; Kim, N.H.; Park, C.S.; Oh, D.K. L-ribose production from L-arabinose by using purified L-arabinose isomerase and mannose-6-phosphate isomerase from Geobacillus thermodenitrificans (2009), Appl. Environ. Microbiol., 75, 6941-6943.
[Foret 2009] Foret, J.; de Courcy, B.; Gresh, N.; Piquemal, J.P.; Salmon, L. Synthesis and evaluation of non-hydrolyzable D-mannose 6-phosphate surrogates reveal 6-deoxy-6-dicarboxymethyl-D-mannose as a new strong inhibitor of phosphomannose isomerases (2009), Bioorg. Med. Chem., 17, 7100-7107.
[Yeom 2009c] Yeom, S.J.; Kim, N.H.; Yoon, R.Y.; Kwon, H.J.; Park, C.S.; Oh, D.K. Characterization of a mannose-6-phosphate isomerase from Geobacillus thermodenitrificans that converts monosaccharides (2009), Biotechnol. Lett., 31, 1273-1278.
[Lim 2012] Lim, Y.R.; Yeom, S.J.; Oh, D.K. Production of L-ribose from L-ribulose by a triple-site variant of mannose-6-phosphate isomerase from Geobacillus thermodenitrificans (2012), Appl. Environ. Microbiol., 78, 3880-3884.
[Kim 2014] Kim, K.; Seo, E.; Oh, D. L-ribose production from L-arabinose by immobilized recombinant Escherichia coli co-expressing the L-arabinose isomerase and mannose-6-phosphate isomerase genes from Geobacillus thermodenitrificans (2014), Appl. Biochem. Biotechnol., 172, 275-288 .
[Ahmad 2018] Ahmad, L.; Plancqueel, S.; Dubosclard, V.; Lazar, N.; Ghattas, W.; Li de la Sierra-Gallay, I.; van Tilbeurgh, H.; Salmon, L. Crystal structure of phosphomannose isomerase from Candida albicans complexed with 5-phospho-D-arabinonhydrazide (2018), FEBS Lett., 592, 1667-1680 .